ca15b (ZFIN:ZDB-GENE-040426-2222)
GO-CAM causal activity model. Organism: Danio rerio.

Annotated activities:
- ca15b acts causally upstream of or within primordial germ cell migration [PMID 25843033]
- ca15b acts causally upstream of or within regulation of intracellular pH [PMID 25843033]